Relations of Homo sapiens MIR449B in Comparative Toxicogenomics Database, through Pathway Commons

MIR449B is affected by benzo[a]pyrene [PMID 27901495].